1,2-dihexanoyl-sn-glycero-3-phosphoethanolamine (cpd37829) in ModelSEED biochemistry

formula C17H34NO8P, charge 0; SMILES CCCCCC(=O)OC[C@H](COP(=O)([O-])OCC[NH3+])OC(=O)CCCCC; InChIKey PELYUHWUVHDSSU-OAHLLOKOSA-N

Synonyms: 2-azaniumylethyl (2R)-2,3-bis(hexanoyloxy)propyl phosphate; PE(6:0/6:0); phosphatidylethanolamine 6:0/6:0

ChEBI 138216

Consumed in:
- 1,2-diheptanoyl-sn-glycero-3-phosphocholine + 1,2-dihexanoyl-sn-glycero-3-phosphoethanolamine <=> 1-hexanoyl-2-heptanoyl-sn-glycero-3-phosphocholine + 1-heptanoyl-2-hexanoyl-sn-glycero-3-phosphoethanolamine (rxn53713)
- 1,2-dihexanoyl-sn-glycero-3-phosphoethanolamine + 2-heptanoyl-sn-glycero-3-phosphocholine <=> 1-hexanoyl-2-heptanoyl-sn-glycero-3-phosphocholine + hexanoyl-sn-glycero-3-phosphoethanolamine (rxn53719)